long-chain fatty acid activation in an organism that the file does not name
Subsystem of OptFlux repository model iCyh755, a genome-scale metabolic model of an organism that the file does not name. It holds 2 reactions and 13 genes.
The model file names no subsystems; reactions are grouped by the subsystem or pathway that their identifiers have in BiGG, VMH, KEGG or MetaCyc, so a group may be only a fragment of its pathway.

1. fatty-acid--CoA ligase (tetradecanoate), EC 6.2.1.3
   H+ + ATP + CoA + Myristic acid → PPi + AMP + Myristoyl-CoA  (cytosol)
   Genes: Cyan8802_0339 or Cyan8802_1861 or Cyan8802_1865 or Cyan8802_2184 or Cyan8802_3090 or Cyan8802_3092 or Cyan8802_3094 or Cyan8802_3097 or Cyan8802_3737 or Cyan8802_3739 or Cyan8802_3740 or Cyan8802_3741 or Cyan8802_4074

2. fatty-acid--CoA ligase (octadecanoate), EC 6.2.1.3
   H+ + ATP + CoA + ocdca → PPi + AMP + strcoa  (cytosol)
   Genes: Cyan8802_0339 or Cyan8802_1861 or Cyan8802_1865 or Cyan8802_2184 or Cyan8802_3090 or Cyan8802_3092 or Cyan8802_3094 or Cyan8802_3097 or Cyan8802_3737 or Cyan8802_3739 or Cyan8802_3740 or Cyan8802_3741 or Cyan8802_4074

Genes: Cyan8802_0339, Cyan8802_1861, Cyan8802_1865, Cyan8802_2184, Cyan8802_3090, Cyan8802_3092, Cyan8802_3094, Cyan8802_3097, Cyan8802_3737, Cyan8802_3739, Cyan8802_3740, Cyan8802_3741, Cyan8802_4074